2,4-dichlorophenol
Rattus norvegicus, Comparative Toxicogenomics Database, MeSH C004762

Interactions in context:
- 2,4-dichlorophenol inhibits the reaction [Triiodothyronine, Reverse binds to P4HB protein] (PMID 16617682)
